C22orf46: innate immunity interactions
Curated in InnateDB. Organism: Homo sapiens.

- EGR1 interacts with C22orf46 (physical association; C22orf46 dna). chromatin immunoprecipitation assay, prostate cancer cell line, PMID 19032775